# Cycle formation: reactions of human microbiome metabolites

Source: MiMeDB, the Microbial Metabolites Database

## Reactions (main precursor => main product)
Guanosine triphosphate => Cyclic pyranopterin monophosphate; enzyme: GTP 3',8-cyclase; found in 1 microbe, among them Escherichia coli; source PathBank
Guanosine triphosphate => GMP; enzyme: RNA 3'-terminal phosphate cyclase; found in 1 microbe, among them Pyrococcus furiosus; source RHEA
Adenosine triphosphate => diphosphate; enzyme: RNA 3'-terminal phosphate cyclase; found in 83 microbes, among them Methanosaeta thermophila, Pyrobaculum islandicum, Hyperthermus butylicus, Staphylothermus marinus, Pyrobaculum calidifontis, Metallosphaera sedula, Ignicoccus hospitalis, Caldivirga maquilingensis, Halobacterium salinarum, Candidatus Korarchaeum cryptofilum, Thermoproteus neutrophilus, Thermococcus onnurineus, Desulfurococcus kamchatkensis, Sulfolobus islandicus, Thermococcus gammatolerans, Thermococcus sibiricus, Methanothermobacter thermautotrophicus, Archaeoglobus fulgidus, Pyrococcus horikoshii, Methanococcoides burtonii, Methanosarcina barkeri, Sulfolobus acidocaldarius, Thermococcus kodakarensis, Methanocaldococcus jannaschii, Methanosarcina mazei, Methanosarcina acetivorans, Methanopyrus kandleri, Pyrobaculum aerophilum, Sulfolobus tokodaii, Sulfolobus solfataricus, Pyrococcus abyssi, Aeropyrum pernix, Escherichia coli, mendocina, Nostoc punctiforme, Shigella boydii, Salmonella enterica, Cyanothece sp. PCC 7424, Escherichia fergusonii, Pseudomonas aeruginosa, Aquifex aeolicus, Candidatus Koribacter versatilis, Nitrosospira multiformis, Shigella dysenteriae, Anabaena variabilis, Shigella sonnei, Pseudomonas fluorescens, Methylococcus capsulatus, Ralstonia solanacearum, Nostoc sp. PCC 7120; source RHEA
Guanosine triphosphate => 5'-Deoxyadenosine; enzyme: Probable GTP 3',8-cyclase; found in 268 microbes, among them Methanococcus maripaludis, Metallosphaera sedula, Methanococcus vannielii, Methanococcus aeolicus, Halobacterium salinarum, Sulfolobus islandicus, Methanothermobacter thermautotrophicus, Archaeoglobus fulgidus, Pyrococcus horikoshii, Methanocella arvoryzae, Haloquadratum walsbyi, Sulfolobus acidocaldarius, Methanothermobacter marburgensis, Methanocaldococcus jannaschii, Thermococcus kodakarensis, Methanosarcina mazei, Methanosarcina acetivorans, Methanopyrus kandleri, Pyrococcus furiosus, Pyrobaculum aerophilum, Sulfolobus tokodaii, Thermoplasma volcanium, Sulfolobus solfataricus, Thermoplasma acidophilum, Pyrococcus abyssi, Aeropyrum pernix, Listeria welshimeri, Aeromonas hydrophila, Magnetococcus marinus, Acidothermus cellulolyticus, Mycobacterium ulcerans, Mycobacterium smegmatis, Campylobacter fetus, Paracoccus denitrificans, Psychromonas ingrahamii, Marinobacter nauticus, Mycobacterium sp. KMS, Campylobacter jejuni, Actinobacillus pleuropneumoniae, Mycobacterium sp. JLS, Desulfotomaculum reducens, Corynebacterium glutamicum, mendocina, Pelotomaculum thermopropionicum, Vibrio cholerae, Clostridium botulinum, Staphylococcus aureus, Haemophilus influenzae, Brucella ovis, Pseudomonas putida, Nitratiruptor sp. SB155-2, Sulfurovum sp. NBC37-1, Klebsiella pneumoniae, Alkaliphilus metalliredigens, Sinorhizobium medicae, Actinobacillus succinogenes, Bacillus cytotoxicus, Campylobacter curvus, Cronobacter sakazakii, amyloliquefaciens, Campylobacter concisus, Escherichia coli, Arcobacter butzleri, Dinoroseobacter shibae, Alkaliphilus oremlandii, Petrotoga mobilis, Brucella canis, Salmonella enterica, Acaryochloris marina, Brucella suis, Microcystis aeruginosa, Xanthomonas campestris, Heliobacterium modesticaldum, Cyanothece sp. ATCC 51142, Synechococcus sp. PCC 7002, Stenotrophomonas maltophilia, Limosilactobacillus fermentum, Mycobacterium marinum, Nostoc punctiforme, Brucella abortus, Shigella boydii, Rhizobium etli, Rhodopseudomonas palustris, Thermodesulfovibrio yellowstonii, Rhizobium leguminosarum, Helicobacter pylori, Cyanothece sp. PCC 8801, Escherichia fergusonii, Vibrio splendidus, Cyanothece sp. PCC 7425, Campylobacter lari, Nautilia profundicola, Brucella melitensis, Brevibacillus brevis, Rhodococcus opacus, Listeria monocytogenes, Bacillus anthracis, Tolumonas auensis, Edwardsiella ictaluri, Desulfovibrio salexigens, Aquifex aeolicus, Bacillus subtilis, Chlorobium tepidum, Mycobacterium bovis, Mycobacterium tuberculosis; source RHEA
Ni-sirohydrochlorin a,c-diamide => 15,17(3)-seco-F430-17(3)-acid; enzyme: Ni-sirohydrochlorin a,c-diamide reductive cyclase complex, component CfbD; found in 6 microbes, among them Methanothermobacter thermautotrophicus, Methanosarcina barkeri, Methanocaldococcus jannaschii, Methanosarcina acetivorans; source RHEA
S-Adenosylmethionine => 5'-Deoxyadenosine; enzyme: PqqA peptide cyclase; found in 49 microbes, among them mendocina, Pseudomonas putida, Klebsiella pneumoniae, Methylobacterium extorquens, Xanthomonas campestris, Methylobacterium sp. 4-46, Acinetobacter baumannii, Methylobacterium radiotolerans, Methylobacterium populi, Xanthomonas oryzae, tasmaniensis, Methylobacterium chloromethanicum, Pseudomonas aeruginosa, Methylocella silvestris, Methylobacterium nodulans, Azotobacter vinelandii, Acinetobacter calcoaceticus, Pseudescherichia vulneris, Granulibacter bethesdensis, Pseudomonas syringae, Pseudomonas fluorescens, Ruegeria pomeroyi, Methylococcus capsulatus, Acinetobacter sp. ADP1, Rhodopseudomonas palustris, Bradyrhizobium japonicum, Xanthomonas citri, Sinorhizobium meliloti, Gluconobacter oxydans; source RHEA